MNXR181908: aldehyde dehydrogenase [NAD(P)+]

Reaction: NADH (MNXM10) + (11Z, 13E)-icosa-11,13-dienoate (MNXM30428) = abieta-7,13-dien-18-al (MNXM490943) + NAD(+) (MNXM8) + H2O (WATER)
Not balanced or not checked.
Compounds:
- NADH (MNXM10; chebi:57945), C21H27N7O14P2, charge -2, SMILES NC(=O)C1=CN([C@@H]2O[C@H](COP(=O)([O-])OP(=O)([O-])OC[C@H]3O[C@@H](N4C=NC5=C4N=CN=C5N)[C@H](O)[C@@H]3O)[C@@H](O)[C@H]2O)C=CC1
- (11Z, 13E)-icosa-11,13-dienoate (MNXM30428; metacycM:CPD-9843), C20H35O2, charge -1, SMILES CCCCCC/C=C/C=C\CCCCCCCCCC(=O)[O-]
- abieta-7,13-dien-18-al (MNXM490943; chebi:29509), C20H30O, charge 0, SMILES CC(C)C1=CC2=CC[C@@H]3[C@](C)(CCC[C@@]3(C)C=O)[C@H]2CC1
- NAD(+) (MNXM8; chebi:57540), C21H26N7O14P2, charge -1, SMILES NC(=O)C1=CC=C[N+]([C@@H]2O[C@H](COP(=O)([O-])OP(=O)([O-])OC[C@H]3O[C@@H](N4C=NC5=C4N=CN=C5N)[C@H](O)[C@@H]3O)[C@@H](O)[C@H]2O)=C1
- H2O (WATER; mnx:WATER), H2O, charge 0, SMILES [H]O[H]
EC numbers: 1.2.1.5 (aldehyde dehydrogenase [NAD(P)(+)])

The same reaction in each source database:
- ModelSEED rxn36598 (aldehyde dehydrogenase [NAD(P)+]; ALDEHYDE-DEHYDROGENASE-NADORNOP+-RXN.c.metaexp.CPD-8693_CPD-9843_NAD_NADH; ALDH; aldehyde:NAD(P)+ oxidoreductase): H2O + NAD + 4 H+ + Abietal = NADH + (11Z,13E)-eicosadienoate
